Melengestrol Acetate
Danio rerio, Comparative Toxicogenomics Database, MeSH D008552

Interactions in context:
- Melengestrol Acetate inhibits the reaction [[6-fluorotestosterone co-treated with Norgestrel] binds to and results in increased activity of AR protein] (PMID 33049310)
